# The African Swine Fever Virus (ASFV) Fusion Protein pE199L (ASFV-FP) Family (TC 1.G.23)

Transporter Classification Database family. Class 1: Channels/Pores; subclass 1.G: Viral Fusion Pores. 1 transport systems.

1.G.23.1.1  The fusion complex of African swine fever virus (ASFV) consisting of two proteins, p199L and pE248R (Matamoros et al. 2020). See family description for details.
  Example: p199L/pE248R of African swine fever virus
  Proteins: Mal-138 (Q65242) - Inner membrane protein E199L - African swine fever virus (isolate Tick/Malawi/Lil 20-1/1983) (ASFV) - 1 TMS; Ba71V-132 (Q65200) - Inner membrane protein pE248R - African swine fever virus (strain Badajoz 1971 Vero-adapted) (Ba71V) (ASFV) - 1 TMS